GALK2 (galactokinase 2)
Signalling relations curated in SPIKE. Organism: Homo sapiens.

- Interacts with: ATP1A3 (IP) [PMID 16713569]